Novapikromyin (cpd31313) in ModelSEED biochemistry

formula C28H48NO9, charge 1, mass 541.3251; SMILES C[C@H]1C(=O)O[C@H]([C@@H](C)O)[C@@](C)(O)/C=C/C(=O)[C@H](C)C[C@H](C)[C@H](O[C@@H]2O[C@H](C)C[C@H]([NH+](C)C)[C@H]2O)[C@@H](C)C1=O; InChIKey JGNNRPWTNULSRW-BLNRMBNUSA-O

Synonyms: (3R,5R,6S,7S,9R,11E,13S,14R)-13-hydroxy-14-[(1R)-1-hydroxyethyl]-3,5,7,9,13-pentamethyl-2,4,10-trioxooxacyclotetradec-11-en-6-yl 3,4,6-trideoxy-3-(dimethylazaniumyl)-beta-D-xylo-hexopyranoside; novapicromycin; novapikromycin

KEGG C20740; MetaCyc CPD-15996; ChEBI 77351

Formed in:
- 2 NADPH + 2 O2 + 2 H+ + Narbomycin => 2 H2O + 2 NADP + Novapikromyin (rxn40375)
- O2 + 2 H+ + 2 Reduced-ferredoxins + Neopikromycin <=> H2O + 2 Oxidized-ferredoxins + Novapikromyin (rxn41798, EC 1.14.15.33)
- O2 + 2 H+ + Pikromycin + 2 Reduced-ferredoxins <=> H2O + 2 Oxidized-ferredoxins + Novapikromyin (rxn44486)
- 2 O2 + 4 H+ + Narbomycin + 4 reduced [2Fe-2S]-[ferredoxin] <=> 2 H2O + Novapikromyin + 4 oxidized [2Fe-2S]-[ferredoxin] (rxn51197)